Caption: Hypoxia-inducible factor-1 alpha induced regulation of hypoxia-induced carbonic anhydrase 9 expression in human tumor cells without or with stimulation. A: Under normoxic conditions in the tumour cell microenvironment, hypoxia-inducible factor-1 alpha (HIF-1α) is rapidly degraded via the von Hippel-Lindau tumour suppressor gene product (pVHL) - mediated proteasome pathway; B: Following a shift in tumour environment aeration conditions from normoxic to hypoxic aeration conditions, HIF-1α subunit becomes stable and translocates into the cellular nucleus and interacts with co-activators of which its transcription machinery consists if e.g. p300/CBP to modulate the transcriptional activity of numerous hypoxia inducible genes, such as carbonic anhydrase 9 (CA9) in our case, and about 61 other hypoxia induced genes[]; C: When the cells are stimulated under normoxia with either interleukin (IL)-1, IL-6, tumor necrosis factor-alpha (TNF-α) or transforming growth factor-beta (TGF-β), the transcription factor HIF-1α subunit becomes stable despite the oxygenation status of the tumour environment and translocates into the cellular nucleus and interacts with co-activators of which its transcription machinery consists of e.g. p300/CBP to modulate the transcriptional activity of CA9 with a similar expression to that under hypoxia; D: Experimental stimulation with either IL-1, IL-6, TNF-α or TGF-β1 under hypoxia increases the CA9 level to almost double the expression rate under hypoxic conditions with the stimulation of these cytokines due to increased HIF-1α translocation into the nucleus and increased binding rate to the hypoxia response element element within the CA9 promoter region.
Paper: Hypoxia and cytokines regulate carbonic anhydrase 9 expression in hepatocellular carcinoma cells in vitro. Feray Kockar, et al. World J Clin Oncol. 2012 Jun 10;3(6):82-91. PMC3380102, F6
Pathway figure: Hypoxia-inducible factor-1 alpha induced regulation of hypoxia-induced carbonic anhydrase 9 expression in human tumor cells without or with stimulation
